Pentose phosphate pathway in Salmonella arizonae (strain ATCC BAA-731 / CDC346-86 / RSK2980)

Class: Carbohydrate degradation

Sub-pathway: D-ribose 5-phosphate from D-ribulose 5-phosphate (non-oxidative stage)
Step 1 of 1: Ribose-5-phosphate isomerase A, gene rpiA (SARI_04587), UniProt A9MRG2, EC 5.3.1.6
  aldehydo-D-ribose 5-phosphate = D-ribulose 5-phosphate [RHEA:14657]
  Evidence for the pathway: by sequence model

Sub-pathway: D-ribulose 5-phosphate from D-glucose 6-phosphate (oxidative stage)
Step 2 of 3: 6-phosphogluconolactonase, gene pgl (SARI_02157), UniProt A9MJH1, EC 3.1.1.31
  6-phospho-D-glucono-1,5-lactone + H2O = 6-phospho-D-gluconate + H(+) [RHEA:12556]
  Function: Catalyzes the hydrolysis of 6-phosphogluconolactone to 6-phosphogluconate.
  Evidence for the pathway: by sequence model
